Caption: (A) Model of the Bacillus subtilis partner switching system that regulates the activity of σB in the general stress response pathway (see text for full description). Shown are the relevant domains for partner-switching regulation. (B) SypE contains a central RR REC domain flanked by an N-terminal RsbW-like serine kinase domain and a C-terminal PP2C-like serine phosphatase domain. SypA contains a single STAS-domain conserved in anti-sigma factor antagonists. Under conditions in which SypE is unphosphorylated, its N-terminal kinase domain is active, resulting in the phosphorylation of SypA (on conserved serine residue S56) and inhibition of biofilm formation. When phosphorylated (presumably on conserved residue D192), SypE functions as a phosphatase (). This results in the dephosphorylation of SypA, activating SypA to promote biofilm formation. A D192A mutation “locks” SypE into a constitutive kinase, resulting in SypA phosphorylation and the inhibition of biofilms and colonization. Protein phosphatase 2C (PP2C) domain (black box); Serine/threonine kinase (RsbW) domain (white box); anti-sigma factor antagonist (STAS) domain (grey box); response regulator receiver (REC) domain (light grey box).
Paper: The response regulator SypE controls biofilm formation and colonization through phosphorylation of the syp-encoded regulator SypA in Vibrio fischeri. Andrew R. Morris, et al. Mol Microbiol. ;87(3):509-525. PMC3556205, F1
Pathway figure: The response regulator SypE controls biofilm formation and colonization through phosphorylation of the syp-encoded regulator SypA in Vibrio fischeri
